Caption: The signaling pathway for CREB in the regulation of FMRP by Group I mGluRs in ACC neurons. Stimulation of mGluR1/5 triggers the Ca2+ release from intracellular calcium stores by IP3 and Ca2+ influx from L-VDCCs through membrane depolarization. The increase of Ca2+ leads to activation of Ca2+-calmodulin (CaM) dependent pathways, including Ca2+ and CaM stimulated AC1-cAMP dependent protein kinase (PKA) and CaMKIV. PKA and CaMKIV then phosphorylates CREB. Phosphorylated CREB (pCREB) initiates the CREB-dependent transcription of Fmr1 gene and upregulates FMRP in the cytoplasm. The mutant CREB (Y134F) contributes to transcription of Fmr1 gene, whereas DREAM may not be involved in Fmr1 gene expression. FMRP may interact with its interactors and modulate neuronal functions in ACC.
Paper: Roles of CREB in the regulation of FMRP by group I metabotropic glutamate receptors in cingulate cortex. Hansen Wang, et al. Mol Brain. 2012;5:27-27. PMC3478997, Figure 3
Pathway figure: Signaling pathway for CREB in the regulation of FMRP by Group I mGluRs in ACC neurons
